Regulon: PhrR regulon
Organism: Shewanella sp ANA-3
Source: RegPrecise 3
Regulator type: Transcription factor
Regulation mode: repressor
Size: 12 genes in 2 operons
Method: comparative genomics reconstruction; positions are relative to the first gene's start codon
Biological process: Light-dependent DNA repair
Effector: Blue light; Adenosylcobalamin
Regulator family: MerR
Regulator locus tag: Shewana3_1165
Regulog: PhrR - Shewanellaceae

Regulated operons:
- SO3420. Site: AGTACATTGAGTTAATTTGTGTACA at -70 (score 6.4). Genes: SO3420 (Shewana3_1135): cytochrome c, class II.
- COG3272-phrR-phr-PF10184-PF00106-PF01593-PF07103-PF02353-PF11086-FIG026291-FIG002577. Sites: TGTACAAAAACTTGATCCTTGTACA at -70 (score 6.6); GATACAAGGAATAGCATTATGTACA at -18 (score 5.5). Genes: COG3272 (Shewana3_1164): COG1683: Uncharacterized conserved protein / COG3272: Hypothetical protein YbgA; phrR (Shewana3_1165): Transcriptional regulator, MerR family, associated with photolyase; phr (Shewana3_1166): Deoxyribodipyrimidine photolyase (EC 4.1.99.3); PF10184 (Shewana3_1167): Protein of unknown function DUF2358; PF00106 (Shewana3_1168): Oxidoreductase, short-chain dehydrogenase/reductase family (EC 1.1.1.-); PF01593 (Shewana3_1169): Flavin containing amine oxidoreductase; PF07103 (Shewana3_1170): Protein of unknown function DUF1365; PF02353 (Shewana3_1171): S-adenosyl-L-methionine dependent methyltransferase, similar to cyclopropane-fatty-acyl-phospholipid synthase; PF11086 (Shewana3_1172): Protein of unknown function DUF2878; FIG026291 (Shewana3_1173): FIG026291: Hypothetical periplasmic protein; FIG002577 (Shewana3_1174): FIG002577: Putative lipoprotein precursor.
